Regulon: KdgR regulon
Species: Vibrio shilonii AK1
Database: RegPrecise 3
Biological process: Pectin and polygalacturonate utlization
Effector: 2-keto-3-deoxygluconate
Regulator family: IclR
Regulator locus tag: VSAK1_20304
Regulog: KdgR - Vibrionales
Regulator type: Transcription factor
Regulation mode: repressor (activator)
Size: 12 genes in 4 operons
Method: comparative genomics reconstruction; positions are relative to the first gene's start codon

Regulated operons:
Operon kduD-ygjV-spiX
  Sites: TTTCAAAAAGGCTTTTCATAA at -195 (score 4.8); AAATGAAACGGCATTTCAAAA at -119 (score 5.6)
  kduD (VSAK1_20309): 2-deoxy-D-gluconate 3-dehydrogenase (EC 1.1.1.125)
  ygjV (VSAK1_20314): Permease of the major facilitator superfamily
  spiX (VSAK1_20319): predicted 4-deoxy-L-threo-5-hexosulose-uronate ketol-isomerase (EC 5.3.1.17)
Operon kdgR
  Sites: TTTTGAAATGCCGTTTCATTT at -161 (score 5.4); TTATGAAAAGCCTTTTTGAAA at -85 (score 5.4)
  kdgR (VSAK1_20304): 2-keto-3-deoxygluconate regulator KdgR
Operon kduI-oglP-oglQ-oglM-kdgR2
  Site: TTTTAAAACGCAGTTTCAAAA at -164 (score 5.5)
  kduI (VSAK1_02644): 4-deoxy-L-threo-5-hexosulose-uronate ketol-isomerase (EC 5.3.1.17)
  oglP (VSAK1_02649): predicted oligogalacturonate TRAP transporter, substrate-binding subunit
  oglQ (VSAK1_02654): predicted oligogalacturonate TRAP transporter, small transmembrane subunit
  oglM (VSAK1_02659): predicted oligogalacturonate TRAP transporter, large transmembrane subunit
  kdgR2 (VSAK1_02664): Transcriptional regulator, IclR family
Operon VSAK1_20364-VSAK1_20369-togX2
  Site: TATTAAAACGCCGTTTTAATA at -189 (score 5.8)
  VSAK1_20364: Heparinase II/III-like protein
  VSAK1_20369: Heparinase II/III-like protein
  togX2 (VSAK1_20374): predicted oligogalacturonate transporter
